Organism: Staphylococcus aureus (strain Mu50 / ATCC 700699)

Sub-pathway: heme A from heme O
Step 1 of 1: Heme A synthase, gene ctaA (SAV1115), UniProt Q7A2S8, EC 1.17.99.9
  Fe(II)-heme o + 2 A + H2O => Fe(II)-heme a + 2 AH2 [RHEA:63388]
  Cofactors: heme b
  Location: Cell membrane; Multi-pass membrane protein
  Evidence for the pathway: by sequence model

Pathway: heme A biosynthesis (porphyrin-containing compound metabolism) in Staphylococcus aureus (strain Mu50 / ATCC 700699).
